Automatic matches of the figure's words to Homo sapiens gene names (unchecked): TBCE, SMAD1, SMAD5, APC, GSK3B, CTNNB1, FAM53B, TEF

Caption: Direct osteogenic effects and mechanisms of RE NMs. RE NMs activate the TGF-β/BMP/Smad (A) and Wnt/β-catenin signalling pathways (B) to promote osteogenic differentiation, cell proliferation and migration and inhibit the lipogenic differentiation of MSCs. C RE NMs activate Ca2+ channels, increase intracellular Ca2+ levels, and promote cell proliferation and osteogenic differentiation. D RE NMs promote collagen secretion and the formation of collagen nucleation sites to promote collagen calcification. BMP, bone morphogenetic protein; BMPR, bone morphogenetic protein receptor; TGF β, transforming growth factor-β; Smad, small mothers against decapentaplegic; Wnt, wingless-type MMTV integration site family; CaR, calcium-sensitive receptors; VGCC, voltage-gated calcium channels; Calm, calmodulin; Cn, calcineurin; IP, inositol triphosphate; IPR inositol triphosphate receptor; COL I, type I collagen
Paper: Systematic review of the osteogenic effect of rare earth nanomaterials and the underlying mechanisms. Ziwei Chen, et al. J Nanobiotechnology. 2024;22(NA). PMC11020458, F4
Pathway figure: Direct osteogenic effects and mechanisms of RE NMs
